# Felbamate
KEGG compound C07501

[Properties]
  Formula: C11H14N2O4
  Exact mass: 238.0954
  Mol weight: 238.24

[Reactions]
  Felbamate + NADPH + H+ + Oxygen <=> p-Hydroxyfelbamate + NADP+ + H2O (R08303, EC 1.14.14.-)
  Felbamate + NADPH + H+ + Oxygen <=> 2-Hydroxyfelbamate + NADP+ + H2O (R08304, EC 1.14.14.-)
  Felbamate + H2O <=> 2-Phenyl-1,3-propanediol monocarbamate + CO2 + Ammonia (R08305)

[Pathways]
  Drug metabolism - cytochrome P450 (map00982)

[Comment]
  Same as: D00536

[Cross-references]
  CAS: 25451-15-4
  PubChem: 9704
  NIKKAJI: J50.906J
